biphenyl degradation

6 reactions in ModelSEED biochemistry, ordered through shared intermediates.

1. biphenyl,NADH2:oxygen oxidoreductase (2,3-hydroxylating) (rxn03575): NADH + O2 + H+ + Biphenyl => NAD + cis-2,3-Dihydro-2,3-dihydroxybiphenyl. EC 1.14.12.18
2. cis-3-phenylcyclohexa-3,5-diene-1,2-diol:NAD+ oxidoreductase (rxn03554): NAD + cis-2,3-Dihydro-2,3-dihydroxybiphenyl => NADH + H+ + 3-Phenylcatechol. EC 1.3.1.56
3. 2,3-dihydroxybiphenyl dioxygenase (rxn19238): O2 + 3-Phenylcatechol => H+ + 2-hydroxy-6-oxo-6-phenyl-2,4-hexadienoate. EC 1.13.11.39
4. RXN-13319.c (rxn23578): 2-hydroxy-6-oxo-6-phenyl-2,4-hexadienoate <=> 2,6-Dioxo-6-phenylhexa-3-enoate. dG'0 -3.9 +/- 0.2 kcal/mol (eQuilibrator)
5. 2,6-dioxo-6-phenylhexa-3-enoate benzoylhydrolase (rxn18912): H2O + 2,6-Dioxo-6-phenylhexa-3-enoate => H+ + Benzoate + 2-keto-4-pentenoate. EC 3.7.1.8; dG'0 -13.0 +/- 0.5 kcal/mol (eQuilibrator)
6. unnamed reaction (rxn41777): H2O + 2,6-Dioxo-6-phenylhexa-3-enoate => H+ + Benzoate + (2Z)-2-hydroxypenta-2,4-dienoate. dG'0 -8.5 +/- 0.5 kcal/mol (eQuilibrator)

Classes: Aromatic Compound Degradation; Degradation/Utilization/Assimilation